EC 5.4.99.16: maltose alpha-D-glucosyltransferase (BRENDA) (part 4 of 5)
Reaction: maltose = alpha,alpha-trehalose

pH optimum:
- 6; Picrophilus torridus, Enterobacter hormaechei [Chen 2006, Yue 2009, Cai 2018a]
- 6 (assay at); Picrophilus torridus [Chen 2012]
- 6 (both the free and the immobilized enzyme exhibit an optimal reaction pH of 6.0); Picrophilus torridus [Wu 2011]
- 6 (pH optimum for enzyme and for recombinant fusion protein with N-terminal beta-amylase of Clostridium thermofluorogenes and C-terminal trehalose synthase or vice versa); Thermus thermophilus [Wang 2007a]
- 6 (recombinant surface-displayed TreS); Picrophilus torridus [Li 2016]
- 6.5; Thermus aquaticus, Deinococcus radiodurans, Thermus thermophilus, Paenarthrobacter aurescens, Meiothermus ruber, Thermobifida fusca, Thermomonospora curvata [Nishimoto 1996a, Wang 2007b, Xiuli 2009, Zhu 2010, Cai 2018a]
- 6.5 (assay at); Meiothermus ruber, Thermus thermophilus [Wang 2012, Cho 2017]
- 6.5 (free enzyme); Meiothermus ruber [Chen 2014]
- 6.5 (recombinant); Meiothermus ruber [Zheng 2014]
- 6.5-7.5; Micrococcus terreus [Cai 2018b]
- 6.8 (assay at); Mycolicibacterium smegmatis [Zhang 2011]
- 7; Rhodococcus opacus, Thermomonospora curvata [Cai 2018a, Li 2017c]
- 7 (assay at); Pyrococcus horikoshii [Ryu 2013]
- 7 (at 35°C in Na-phosphate buffer); Corynebacterium glutamicum [Kim 2010b]
- 7 (both free and chitosan-immobilized enzymes); Thermus thermophilus [Kim 2010a]
- 7 (highest activity and maximum trehalose yield); Thermus antranikianii [Lin 2020]
- 7 (in 100 mM phosphate buffer); Actinoplanes sp. [Lee 2008]
- 7 (spherical aggregated enzyme); Meiothermus ruber [Chen 2014]
- 7.2; Pseudomonas sp. P8005 [Cai 2018a]
- 7.2 (assay at); Thermus aquaticus [Dong 2016]
- 7.4; Pseudomonas putida [Ma 2006]
- 7.4 (assay at); Deinococcus radiodurans, Streptomyces coelicolor, Thermotoga maritima, Corynebacterium glutamicum, Thermus thermophilus, Pseudomonas putida, Thermomonospora curvata [Wang 2014a, Chow 2017, Li 2017a, Xu 2018]
- 7.4 (recombinant enzyme); Pseudomonas putida [Wang 2014b]
- 7.5; Pimelobacter sp., Thermobaculum terrenum [Nishimoto 1996b, Cai 2018a]
- 7.6; Deinococcus geothermalis, Deinococcus radiodurans [Filipkowksi 2012, Filipkowski 2012, Cai 2018a]
- 8 (immobilized recombinant enzyme); Thermus thermophilus [Sun 2018]
- 8 (recombinant His6-tagged enzyme); Pseudomonas putida [Wang 2014c]
- 8 (recombinant enzyme); Thermobaculum terrenum [Wang 2017]
- 8-9; Pseudomonas sp. [Ohguchi 1997]
- 8.5; Pseudomonas stutzeri [Cai 2018a]
- 9; uncultured bacterium, Thermus thermophilus [Jiang 2013, Cai 2018a]
- 9 (free recombinant enzyme); Thermus thermophilus [Sun 2018]
- 9 (recombinant enzyme); Thermus thermophilus [Li 2017b]

pH range:
- 3-11 (activity range, profile overview); Thermomonospora curvata [Xu 2018]
- 4-8 (activity range. Approximately 25% activity of the displayed TreS remains when at pH 4.0 and pH 8.0, maximal activity at pH 6.0, over 80% of maximal activity at pH 4.5-7.5, profile overview); Picrophilus torridus [Li 2016]
- 4.5-9.5 (activity range, profile, overview); Deinococcus radiodurans [Filipkowski 2012]
- 5-10 (over 50% of maximal activity within this range); uncultured bacterium [Jiang 2013]
- 5-7 (pH 5: about 25% of maximal activity, pH 7: about 55% of maximal activity); Thermus aquaticus [Nishimoto 1996a]
- 5-7.5 (more than 80% of maximum activity within this range); Picrophilus torridus [Chen 2006]
- 5-8 (free and spherical aggregated enzyme); Meiothermus ruber [Chen 2014]
- 5-8 (recombinant free enzyme, activity range, profile overview); Meiothermus ruber [Zheng 2014]
- 5-9.5 (over 70% of maximal activity at pH 5.5-9.0, 50% of maximal activity at pH 5.0 and pH 9.5); Thermobaculum terrenum [Wang 2017]
- 5.8-7.8 (pH 5.8: about 50% of maximal activity, pH 7.8: about 50% of maximal activity); Thermomonospora curvata [Li 2017c]
- 6-7; Meiothermus ruber [Zhu 2010]
- 6-8; Thermus thermophilus [Kim 2010a]
- 6.5-9 (more than 80% of activity is maintained from pH 6.5 and 7.5, the activities of the enzyme markedly decrease in 50 mM Tris-HCl buffer from pH 7.0-9.0); Corynebacterium glutamicum [Kim 2010b]
- 6.8-8.8 (more than 80% of maximum activity); Deinococcus geothermalis [Filipkowksi 2012]

Temperature optimum:
- 15 °C; Deinococcus radiodurans [Cai 2018a]
- 15 °C (wild-type); Deinococcus radiodurans [Wang 2007b]
- 20 °C; Pimelobacter sp. [Nishimoto 1996b]
- 20 °C (assay at); Deinococcus radiodurans, Thermus thermophilus [Wang 2014a, Li 2017a]
- 20 °C (wild-type enzyme and recombinant fusion enzyme mutant); Streptomyces coelicolor, Corynebacterium glutamicum, Pseudomonas putida [Li 2017a]
- 25 °C; Thermobifida fusca, Rhodococcus opacus [Cai 2018a]
- 25 °C (recombinant His6-tagged enzyme); Pseudomonas putida [Wang 2014c]
- 30 °C; Deinococcus radiodurans [Filipkowski 2012, Cai 2018a]
- 30 °C (assay at); Picrophilus torridus, Thermomonospora curvata [Chen 2012, Xu 2018]
- 30 °C (recombinant fusion enzyme mutant); Thermotoga maritima [Li 2017a]
- 35 °C; Pseudomonas putida, Paenarthrobacter aurescens, Corynebacterium glutamicum, Thermomonospora curvata, Pseudomonas stutzeri, Micrococcus terreus [Ma 2006, Xiuli 2009, Kim 2010b, Cai 2018a, Cai 2018b, Li 2017c]
- 37 °C; Enterobacter hormaechei, Pseudomonas sp. P8005 [Yue 2009, Cai 2018a]
- 37 °C (assay at); Pyrococcus horikoshii, Mycolicibacterium smegmatis [Ryu 2013, Zhang 2011]
- 40 recombinant enzyme Acidiplasma sp. MBA-1 [Al Faik 2019]
- 40 °C; Deinococcus geothermalis [Filipkowksi 2012, Cai 2018a]
- 40 °C (both deletion mutant lacking 415 amino acids from C-terminus, and fusion protein of Deinococcus radiodurans enzyme N-terminus plus Thermus thermophilus enzyme C-terminus); Thermus thermophilus [Wang 2007b]
- 40 °C (fusion protein of Deinococcus radiodurans enzyme N-terminus plus Thermus thermophilus enzyme C-terminus); Deinococcus radiodurans [Wang 2007b]
- 40 °C (immobilized enzyme); Picrophilus torridus [Wu 2011]
- 40 °C (in 100 mM phosphate buffer); Actinoplanes sp. [Lee 2008]
- 40 °C (maximal yield of trehalulose from sucrose); Thermus aquaticus [Nishimoto 1997]
- 40 °C (wild-type enzyme); Thermotoga maritima [Li 2017a]
- 45 °C; Pseudomonas sp., Picrophilus torridus, uncultured bacterium, Thermobaculum terrenum [Ohguchi 1997, Chen 2006, Jiang 2013, Cai 2018a]
- 45 °C (free enzyme); Picrophilus torridus [Wu 2011]
- 45 °C (recombinant enzyme); Thermobaculum terrenum [Wang 2017]
- 50 °C; Meiothermus ruber, Thermus thermophilus, Thermobaculum terrenum [Zhu 2010, Cai 2018a, Cai 2018b]
- 50 °C (assay at); Thermus thermophilus [Cho 2017]
- 50 °C (free and immobilized recombinant enzyme); Thermus thermophilus [Sun 2018]
- 50 °C (free recombinant enzyme); Meiothermus ruber [Zheng 2014]
- 50 °C (recombinant enzyme); Thermus thermophilus [Li 2017b]
- 50 °C (recombinant surface-displayed TreS); Picrophilus torridus [Li 2016]
- 50 °C (recombinant wild-type enzyme and mutant TSMrTt); Meiothermus ruber [Wang 2012]
- 53 °C (free enzyme); Meiothermus ruber [Chen 2014]
- 55 °C (recombinant enzyme); Pseudomonas putida [Wang 2014b]
- 60 °C (highest activity (76.8%)); Thermus antranikianii [Lin 2020]
- 60 °C (immobilized recombinant enzyme); Meiothermus ruber [Zheng 2014]
- 60 °C (recombinant wild-type enzyme and mutant TSTtMr); Thermus thermophilus [Wang 2012]
- 65 °C; Thermus aquaticus, Thermus thermophilus [Nishimoto 1996a, Cai 2018a, Dong 2016]
- 65 °C (wild-type); Thermus thermophilus [Wang 2007b]
- 70 °C (spherical aggregated enzyme); Meiothermus ruber [Chen 2014]
- 70 °C (temperature optimum for enzyme and for recombinant fusion protein with N-terminal beta-amylase of Clostridium thermofluorogenes and C-terminal trehalose synthase or vice versa); Thermus thermophilus [Wang 2007a]
- 70-80 °C (both free and chitosan-immobilized enzymes); Thermus thermophilus [Kim 2010a]

Temperature range:
- 15-50 °C (15°C: about 45% of maximal activity, 50°C: about 85% of maximal activity); Thermomonospora curvata [Li 2017c]
- 15-55 °C (over 30% of maximal activity within this range); uncultured bacterium [Jiang 2013]
- 15-70 °C (activity range, profile overview); Thermomonospora curvata [Xu 2018]
- 20-50 °C (wild-type: high activity at 20-30°C, very low activity at 40-50°C. Fusion mutant: high activity at 20-40°C, moderate activity at 50°C); Corynebacterium glutamicum [Li 2017a]
- 20-50 °C (wild-type: moderate activity at 20-30°C and 50°C, high activity at 40°C. Fusion mutant: high activity at 20-30°C, moderate activity at 40-50°C); Thermotoga maritima [Li 2017a]
- 20-50 °C (wild-type: moderate activity at 20-30°C, moderate to low activity at 40-50°C. Fusion mutant: high activity at 20-30°C, moderate activity at 40-50°C); Streptomyces coelicolor [Li 2017a]
- 20-50 °C (wild-type: moderate activity at 20-30°C, very low activity at 40-50°C. Fusion mutant: high activity at 20-40°C, low activity at 50°C); Pseudomonas putida [Li 2017a]
- 20-80 °C (activity range. The optimal reaction temperature for the intramolecular transglucosylation of the recombinant surface-displayed TreS is 50°C, and 90% of the activity remains at 45°C and 55°C, over 50% of maximal activity at 30-65°C, profile overview); Picrophilus torridus [Li 2016]
- 25-55 °C (more than 80% of maximum activity); Deinococcus geothermalis [Filipkowksi 2012]
- 30-80 °C (95% activity at 30°C, maximal activity at 45°C, 80% at 65°C, 30% activity at 70°C, inactivation at 85°C); Thermobaculum terrenum [Wang 2017]
- 40-70 °C (free enzyme); Meiothermus ruber [Chen 2014]
- 40-70 °C (recombinant free enzyme, active at, inactivation above 70°C, profile overview); Meiothermus ruber [Zheng 2014]
- 40-80 °C (40°C: about 40% of maximal activity, 80°C: about 50% of maximal activity); Thermus antranikianii [Lin 2020]
- 5-50 °C (activity range, profile, overview); Deinococcus radiodurans [Filipkowski 2012]
- 50 °C (at 50°C a higher relative activity, 88.8%, is observed for the immobilized enzyme, compared to 76.92% for the free enzyme); Picrophilus torridus [Wu 2011]
- 50-80 °C (spherical aggregated enzyme); Meiothermus ruber [Chen 2014]

pI:
- 4.9 (calculated); Deinococcus radiodurans, Deinococcus geothermalis [Wang 2007b, Filipkowksi 2012]
- 4.94 (sequence calculation); Deinococcus radiodurans [Filipkowski 2012]

pH stability:
- 10 (purified recombinant His6-tagged enzyme, 2 h, 30°C, inactivation); Deinococcus radiodurans [Filipkowski 2012]
- 4 (purified recombinant His6-tagged enzyme, 2 h, 30°C, inactivation); Deinococcus radiodurans [Filipkowski 2012]
- 4-8 (the enzyme can maintain very high activity (above 90%) at pH 4.0-8.0 for 5 h, below pH 5.0 the enzyme shows no activity); Meiothermus ruber [Zhu 2010]
- 5-10 (recombinant immobilized enzyme, 70°C, 2 h, over 80% activity remaning within this range); Meiothermus ruber [Zheng 2014]
- 5-7 (both enzyme and recombinant fusion protein with N-terminal beta-amylase of Clostridium thermofluorogenes and C-terminal trehalose synthase or vice versa, stable); Thermus thermophilus [Wang 2007a]
- 5-8.5; Corynebacterium glutamicum [Kim 2010b]
- 5-9 (recombinant free enzyme, 70°C, 2 h, over 80% activity remaning within this range); Meiothermus ruber [Zheng 2014]
- 5.5 (purified recombinant His6-tagged enzyme, 2 h, 30°C, 50% activity remaining); Deinococcus radiodurans [Filipkowski 2012]
- 5.5-7.5; Paenarthrobacter aurescens [Xiuli 2009]
- 5.5-8 (wild-type); Deinococcus radiodurans [Wang 2007b]
- 5.5-9.5 (60°C, 60 min, stable); Thermus aquaticus [Nishimoto 1996a]
- 6-10 (stable for 6 h); Thermus antranikianii [Lin 2020]
- 6-9; Thermus thermophilus [Wang 2007b]
- 6-9 (20°C, 60 min, stable); Pimelobacter sp. [Nishimoto 1996b]
- 6-9 (purified recombinant His6-tagged enzyme, stable at); Pseudomonas putida [Wang 2014c]
- 6.5-8 (the enzyme activity declines significantly at pH above 6.5. At pH 8.0 a complete loss in enzyme activity is observed for both the free and the immobilized enzyme. At pH5.0, the immobilized enzyme exhibits a relative activity, 82.13%, higher than the free enzyme, 50.57%.); Picrophilus torridus [Wu 2011]
- 6.6-7.4 (30 min, more than 80% residual activity); Pseudomonas putida [Ma 2006]
- 7-9 (37°C, 1 h, stable); Pseudomonas sp. [Ohguchi 1997]
- 7.6 (purified recombinant His6-tagged enzyme, 2 h, 45°C and pH 7.6, stable); Deinococcus radiodurans [Filipkowski 2012]
- 8-10 (recombinant cyclized TreS retains more than 85% of its activity at a pH range of 8.0 to 10.0, while the wild type kept only 80% of its activity under the same conditions. Wild-type and linear TreS lost about 20% and 15% of their original activities after incubation in this pH range, respectively); Thermomonospora curvata [Xu 2018]
- 9.5 (purified recombinant His6-tagged enzyme, 2 h, 30°C, 50% activity remaining); Deinococcus radiodurans [Filipkowski 2012]

Thermal stability:
- the enzyme TtTreS contains a unique C-terminal domain apart from the active domain, it plays a key role in maintaining the thermophilicity and thermostability of TtTreS; Thermus thermophilus [Li 2017a]
- the enzyme has a strong thermal stability; Thermus aquaticus [Dong 2016]
- 10-40 °C (over 80% activity remains after 30 min); Pseudomonas sp. P8005 [Cai 2018a]
- 100 °C (10 min, inactivation); Thermus thermophilus [Cho 2017]
- 100 °C (purified enzyme, 10 min, inactivation); Meiothermus ruber [Wang 2012]
- 15-45 °C (100% activity remains after 1 h); Rhodococcus opacus [Cai 2018a]
- 20-35 °C (100% activity remains after 20 min); Paenarthrobacter aurescens [Cai 2018a]
- 30 °C (pH 7.0, 60 min, stable up to); Pimelobacter sp. [Nishimoto 1996b]
- 35 °C (60 min, more than 80% residual activity); Pseudomonas putida [Ma 2006]
- 35 °C (t1/2: 50 h); Micrococcus terreus [Cai 2018b]
- 40 °C (30 min, more than 80% residual activity); Pseudomonas putida [Ma 2006]
- 40 °C (50% activity remains after 28.5 h); Deinococcus radiodurans [Cai 2018a]
- 40 °C (90% activity remains after 30 min); Deinococcus radiodurans [Cai 2018a]
- 40 °C (about 80% of activity is retained at 40°C, but the enzyme is not stable at higher temperature than 40°C); Corynebacterium glutamicum [Kim 2010b]
- 40 °C (half-life 42 h); Deinococcus geothermalis [Filipkowksi 2012]
- 40-50 °C (recombinant cyclized TreS retains more than 85% of its activity at temperatures ranging from 40°C to 50°C, while the wild type kept only 60% of its activity under the same conditions); Thermomonospora curvata [Xu 2018]
- 40-60 °C (the enzyme remains stable up to 40°C, and shows complete loss of activity at 60°C); Paenarthrobacter aurescens [Xiuli 2009]
- 40-75 °C (purified recombinant His6-tagged enzyme, over 80% activity remaining after 8 h at 40-70°C, 40% activity remaining at 75°C, inactivation at 80°C); Thermobaculum terrenum [Wang 2017]
- 45 °C (purified recombinant His6-tagged enzyme, 2 h, 45°C and pH 7.6, stable up to); Deinococcus radiodurans [Filipkowski 2012]
- 50 °C (10% activity remains after 30 min); Pseudomonas sp. P8005 [Cai 2018a]
- 50 °C (50% activity remains after 9.5 h); Deinococcus radiodurans [Cai 2018a]
- 50 °C (pH 6.5, t1/2: 45 h); Thermobaculum terrenum [Cai 2018b]
- 50 °C (purified recombinant His6-tagged enzyme, 2 h, pH 7.6, inactivation); Deinococcus radiodurans [Filipkowski 2012]
- 50 °C (purified recombinant His6-tagged enzyme, 8 h, pH 7.6, 56% activity remaining); Deinococcus radiodurans [Filipkowski 2012]
- 55 °C (40% activity remains after 1 h); Pseudomonas stutzeri [Cai 2018a]
- 55 °C (50% activity remains after 30 min); Deinococcus radiodurans [Cai 2018a]
- 55 °C (57% activity remains after 8 h); Deinococcus geothermalis [Cai 2018a]
- 55 °C (8 h, 57% residual activity); Deinococcus geothermalis [Filipkowksi 2012]
- 55 °C (pH 7.0, 1 h, stable below); Pseudomonas sp. [Ohguchi 1997]
- 60 °C (2 h, 20% residual activity); Deinococcus geothermalis [Filipkowksi 2012]
- 60 °C (30 min, wild-type, almost complete loss of activity, fusion protein consisting of Deinococcus radiodurans enzyme N-terminus plus Thermus thermophilus enzyme C-terminus, 83% residual activity); Deinococcus radiodurans [Wang 2007b]
- 60 °C (90% activity remains after 20 min); Picrophilus torridus [Cai 2018a]
- 60 °C (90% activity remains after 5 h); Meiothermus ruber [Cai 2018a]
- 60 °C (no activity remains after 2 h); Deinococcus radiodurans [Cai 2018a]
- 60 °C (no activity remains after 3 h); Rhodococcus opacus [Cai 2018a]
- 60 °C (pH 6.0, stable for 20 min); Picrophilus torridus [Chen 2006]
- 60 °C (the enzyme maintains very high activity (above 90%) at 60°C for 5 h); Meiothermus ruber [Zhu 2010]
- 65 °C (88% activity remains after 30 min); Thermus thermophilus [Cai 2018a]
- 65 °C (the wild type enzyme retains 40% of activity after 120 min at 65°C); Picrophilus torridus [Chou 2010]
- 70 °C (6 h, 5% loss of activity); Thermus antranikianii [Lin 2020]
- 70 °C (80% activity remains after 30 min); Thermobaculum terrenum [Cai 2018a]
- 70 °C (enzyme mutants R283G/Y287R/R291G, H534Y, and R283G/Y287R/R291G/H534Y retain 36%, 50%, and 25% activity, respectively, at 70°C after 30 min); Thermobaculum terrenum [Wang 2017]
- 70 °C (half-lives of purified wild-type enzyme: 48.5 min, purified mutant TSMrTt : 47.6 min, and purified mutant TSTtMr: over 480 min, mutant R392A: 42.2 min); Meiothermus ruber [Wang 2012]
- 70 °C (half-lives of purified wild-type enzyme: over 480 min, purified mutant TSMrTt : 47.6 min, and purified mutant TSTtMr: over 480 min); Thermus thermophilus [Wang 2012]
- 70-80 °C (the half-life of heat inactivation for free and chitosan-immobilized enzymes is 5.7 and 6.3 days at 70°C, respectively. The free enzyme displays complete loss of activity after 8 days at 80°C, whereas the chitosan-immobilized enzyme still retains about 25% of the initial activity); Thermus thermophilus [Kim 2010a]
- 75 °C (half-lives of purified wild-type enzyme: 15.8 min, purified mutant TSMrTt : 17.6 min, and purified mutant TSTtMr: over 480 min, mutant R392A: 12.5 min); Meiothermus ruber [Wang 2012]
- 75 °C (half-lives of purified wild-type enzyme: 475 min, purified mutant TSMrTt : 17.6 min, and purified mutant TSTtMr: over 480 min); Thermus thermophilus [Wang 2012]
- 80 °C (30 min, wild-type, 88% residual activity, fusion protein consisting of Deinococcus radiodurans enzyme N-terminus plus Thermus thermophilus enzyme C-terminus, 83% residual activity); Thermus thermophilus [Wang 2007b]
- 80 °C (6 h, 50% loss of activity); Thermus antranikianii [Lin 2020]
- 80 °C (half-lives of purified wild-type enzyme: 233 min, purified mutant TSMrTt : below 5 min, and purified mutant TSTtMr: 27.6 min); Thermus thermophilus [Wang 2012]
- 80 °C (half-lives of purified wild-type enzyme: below 5 min, purified mutant TSMrTt : below 5 min, and purified mutant TSTtMr: 27.6 min, mutant R392A: below 5 min); Meiothermus ruber [Wang 2012]
- 80 °C (pH 7.0, 60 min, stable up to); Thermus aquaticus [Nishimoto 1996a]

Stability:
- the enzyme immobilized with highly porous cross-linked polystyrene divinylbezene-based metal chelator maintains a residual activity of ca. 80% after 24 cycles; Picrophilus torridus [Wu 2011]
- when tested in batch reaction, the immobilized enzyme retains its relative activity of 53% after 30 reuses of reaction within 12 days; Thermus thermophilus [Kim 2010a]

Storage:
- 4°C, 150 days, retains 82% of its initial activity; Thermus thermophilus [Kim 2010a]

Crystal structure:
- crystals are grown by vapor diffusion. Structure of the Mycobacterium smegmatis TreS:Pep2 complex, containing trehalose synthase (TreS) and maltokinase (Pep2), which converts trehalose to maltose 1-phosphate as part of the TreS:Pep2-GlgE pathway. The structure, at 3.6 A resolution, reveals that a diamond-shaped TreS tetramer forms the core of the complex and that pairs of Pep2 monomers bind to opposite apices of the tetramer in a 4 + 4 configuration; Mycolicibacterium smegmatis [Kermani 2019]
- enzyme complexed with alpha-acarbose, Ca2+, Cl-, and Mg2+ or with Cl-, Ca2+, and Mg2+, PDB IDs 3ZOA and 3ZO9, X-ray diffraction structure determination and analysis at 1.85 and 1.84 A resolution, respectively; Mycolicibacterium smegmatis [Cai 2018a]
- enzyme complexed with Ca2+, glycerin, and sulfate ion, PDB ID 4LXF, X-ray diffraction structure determination and analysis at 2.6 A resolution; Mycobacterium tuberculosis [Cai 2018a]
- enzyme complexed with Ca2+, Mg2+, and tromethamine, PDB ID 4TVU, X-ray diffraction structure determination and analysis at 2.7 A resolution; Deinococcus radiodurans [Cai 2018a]
- enzyme, PDB ID 5X7U, X-ray diffraction structure determination and analysis at 2.5 A resolution; Thermobaculum terrenum [Cai 2018a]
- free enzyme and enzyme in complex with inhibitor acarbose, hanging drop vapor diffusion technique, mixing of 0.002 ml of 20 mg/ml protein in 40 mM sodium phosphate buffer, pH 6.0, with 0.002 ml of reservoir solution containing 0.1 M sodium cacodylate, pH 6.5, 0.2 M MgCl2, and 10-14% PEG 1000, 20°C, 1 day to 1 week, X-ray diffraction structure determination and analysis at 1.84 A resolution, molecular replacement; Mycolicibacterium smegmatis [Caner 2013]
- purified recombinant enzyme mutant N253F, hanging drop vapour diffusion method, mixing of 0.002 ml of 30 mg/ml protein in 20 mM HEPES, pH 7.5, 100 mM NaCl, 3.3% glycerol, and 1 mM DTT, with 0.0.02 ml of reservoir solution containing 0.3 M Tris-HCl pH 7.0, 7% PEG 4000, and 0.2 M sodium acetate trihydrate, and equilibration against 0.5 ml of reservoir solution, 15°C, 2-3 weeks, X-ray diffraction structure determination and analysis; Deinococcus radiodurans [Chow 2017]
- purified recombinant wild-type and N253A mutant enzymes in complex with inhibitor Tris, hanging drop vapour diffusion method, 15°C, for the wild-type enzyme, mixing of 0.002 ml of 30 mg/ml protein in 20 mM sodium phosphate, pH 7.4, with 0.002 ml of reservoir solution containing 9% PEG 4000, 0.2 M sodium acetate trihydrate, 0.3 M Tris-HCl, pH 8.5, 6-8 weeks, for the mutant enzyme, mixing of 0.002 ml of 60 mg/ml protein in 20 mM sodium phosphate, pH 7.4, with 0.002 ml of reservoir solution containing 11% PEG 4000, 0.2 M sodium acetate trihydrate, 0.3 M Tris-HCl, pH 8.5, and 5% glycerol, 2 weeks, X-ray diffracion structure determination and analysis at 2.21-2.70 A resolution; Deinococcus radiodurans [Wang 2014a]

References:
[Nishimoto 1996a] Nishimoto, T.; Nakada, T.; Chaen, H.; Fukuda, S.; Sugimoto, T.; Kurimoto, M.; Tsujisaka, Y. Purification and characterization of a thermostable trehalose synthase from Thermus aquaticus (1996), Biosci. Biotechnol. Biochem., 60, 835-839.
[Nishimoto 1996b] Nishimoto, T.; Nakano, M.; Nakada, T.; Chaen, H.; Fukuda, S.; Sugimoto, T.; Kurimoto, M.; Tsujisaka, Y. Purification and properties of a novel enzyme, trehalose synthase, from Pimelobacter sp. R48 (1996), Biosci. Biotechnol. Biochem., 60, 640-644.
[Nishimoto 1997] Nishimoto, T.; Nakada, T.; Chaen, H.; Fukuda, S.; Sugimoto, T.; Kurimoto, M.; Tsujisaka, Y. Action of a thermostable trehalose synthase from Thermus aquaticus on sucrose (1997), Biosci. Biotechnol. Biochem., 61, 898-899.
[Ohguchi 1997] Ohguchi, M.; Kubota, N.; Wada, T.; Yoshinaga, K.; Uritani, M.; Yagisawa, M.; Ohishi, K.; Yamagishi, M.; Ohta, T.; Ishikawa, K. Purification and properties of trehalose-synthesizing enzyme from Pseudomonas sp. F1 (1997), J. Ferment. Bioeng., 84, 358-360.
[Chen 2006] Chen, Y.S.; Lee, G.C.; Shaw, J.F. Gene cloning, expression, and biochemical characterization of a recombinant trehalose synthase from Picrophilus torridus in Escherichia coli (2006), J. Agric. Food Chem., 54, 7098-7104.
[Wang 2007a] Wang, J.H.; Tsai, M.Y.; Lee, G.C.; Shaw, J.F. Construction of a recombinant thermostable beta-amylase-trehalose synthase bifunctional enzyme for facilitating the conversion of starch to trehalose (2007), J. Agric. Food Chem., 55, 1256-1263.
[Wang 2007b] Wang, J.H.; Tsai, M.Y.; Chen, J.J.; Lee, G.C.; Shaw, J.F. Role of the C-terminal domain of Thermus thermophilus trehalose synthase in the thermophilicity, thermostability, and efficient production of trehalose (2007), J. Agric. Food Chem., 55, 3435-3443.
[Ma 2006] Ma, Y.; Xue, L.; Sun, D. Characteristics of trehalose synthase from permeablized Pseudomonas putida cells and its application in converting maltose into trehalose. (2006), J. Food Eng., 77, 342-347.
[Lee 2008] Lee, J.S.; Hai, T.; Pape, H.; Kim, T.J.; Suh, J.W. Three trehalose synthetic pathways in the acarbose-producing Actinoplanes sp. SN223/29 and evidence for the TreY role in biosynthesis of component C (2008), Appl. Microbiol. Biotechnol., 80, 767-778.
[Xiuli 2009] Xiuli, W.; Hongbiao, D.; Ming, Y.; Yu, Q. Gene cloning, expression, and characterization of a novel trehalose synthase from Arthrobacter aurescens (2009), Appl. Microbiol. Biotechnol., 83, 477-482.
[Zhu 2010] Zhu, Y.; Wei, D.; Zhang, J.; Wang, Y.; Xu, H.; Xing, L.; Li, M. Overexpression and characterization of a thermostable trehalose synthase from Meiothermus ruber (2010), Extremophiles, 14, 1-8.
[Kim 2010a] Kim, H.J.; Kim, A.R.; Jeon, S.J. Immobilization on chitosan of a thermophilic trehalose synthase from Thermus thermophilus HJ6 (2010), J. Microbiol. Biotechnol., 20, 513-517.
[Yue 2009] Yue, M.; Wu, X.L.; Gong, W.N.; Ding, H.B. Molecular cloning and expression of a novel trehalose synthase gene from Enterobacter hormaechei (2009), Microb. Cell Fact., 8, 34.
[Chou 2010] Chou, H.; Chang, S.; Lee, G.; Chen, Y.; Yeh, T.; Akoh, C.; Shaw, J. Site-directed mutagenesis improves the thermostability of a recombinant Picrophilus torridus trehalose synthase and efficiency for the production of trehalose from sweet potato starch (2010), Food Chem., 119, 1017-1022.
[Kim 2010b] Kim, T.; Jang, J.; Cho, H.; Lee, H.; Kim, Y. Gene cloning and characterization of a trehalose synthase from Corynebacterium glutamicum ATCC13032 (2010), Food Sci. Biotechnol., 19, 565-569.
[Wu 2011] Wu, T.; Lin, S.; Shaw, J. Integrated process for the purification and immobilization of recombinant trehalose synthase for trehalose production (2011), Process Biochem., 46, 1481-1485.
[Filipkowksi 2012] Filipkowksi, P.; Panek, A.; Felcykowska, A.; Pieorow, O.; Synowiecki, J. Expression of Deinococcus geothermalis trehalose synthase gene in Escherichia coli and its einzymatic properties (2012), Afr. J. Biotechnol., 11, 13131-13139.
[Ryu 2013] Ryu, S.I.; Woo, J.B.; Lee, S.B. Coupling reactions of trehalose synthase from Pyrococcus horikoshii: Cost-effective synthesis and anti-adhesive activity of beta-galactosyl oligosaccharides using a one-pot three-enzyme system with trehalose (2013), Biores. Technol., 136, 743-746.
[Filipkowski 2012] Filipkowski, P.; Pietrow, O.; Panek, A.; Synowiecki, J. Properties of recombinant trehalose synthase from Deinococcus radiodurans expressed in Escherichia coli (2012), Acta Biochim. Pol., 59, 425-431.
[Wang 2012] Wang, Y.; Zhang, J.; Wang, W.; Liu, Y.; Xing, L.; Li, M. Effects of the N-terminal and C-terminal domains of Meiothermus ruber CBS-01 trehalose synthase on thermostability and activity (2012), Extremophiles, 16, 377-385.
[Caner 2013] Caner, S.; Nguyen, N.; Aguda, A.; Zhang, R.; Pan, Y.T.; Withers, S.G.; Brayer, G.D. The structure of the Mycobacterium smegmatis trehalose synthase reveals an unusual active site configuration and acarbose-binding mode (2013), Glycobiology, 23, 1075-1083.
[Chen 2012] Chen, P.T.; Chiang, C.J.; Chen, Y.T.; Lin, H.C.; Liu, C.H.; Chao, Y.P.; Shaw, J.F. Strategy for stable and high-level expression of recombinant trehalose synthase in Escherichia coli (2012), J. Agric. Food Chem., 60, 6063-6068.
[Zhang 2011] Zhang, R.; Pan, Y.T.; He, S.; Lam, M.; Brayer, G.D.; Elbein, A.D.; Withers, S.G. Mechanistic analysis of trehalose synthase from Mycobacterium smegmatis (2011), J. Biol. Chem., 286, 35601-35609.
[Chen 2014] Chen, Y.; Xiao, C.; Chen, X.; Yang, L.; Qi, X.; Zheng, J.; Li, M.; Zhang, J. Preparation of cross-linked enzyme aggregates in water-in-oil emulsion: application to trehalose synthase (2014), J. Mol. Catal. B, 100, 84-90.
[Jiang 2013] Jiang, L.; Lin, M.; Zhang, Y.; Li, Y.; Xu, X.; Li, S.; He Huang, S. Identification and characterization of a novel trehalose synthase gene derived from saline-alkali soil metagenomes (2013), PLoS ONE, 8, e77437.
[Wang 2014a] Wang, Y.L.; Chow, S.Y.; Lin, Y.T.; Hsieh, Y.C.; Lee, G.C.; Liaw, S.H. Structures of trehalose synthase from Deinococcus radiodurans reveal that a closed conformation is involved in catalysis of the intramolecular isomerization (2014), Acta Crystallogr. Sect. D, 70, 3144-3154 .
[Chow 2017] Chow, S.Y.; Wang, Y.L.; Hsieh, Y.C.; Lee, G.C.; Liaw, S.H. The N253F mutant structure of trehalose synthase from Deinococcus radiodurans reveals an open active-site topology (2017), Acta Crystallogr. Sect. F, 73, 588-594 .
[Zheng 2014] Zheng, J.; Chen, Y.; Yang, L.; Li, M.; Zhang, J. Preparation of cross-linked enzyme aggregates of trehalose synthase via co-aggregation with polyethyleneimine (2014), Appl. Biochem. Biotechnol., 174, 2067-2078 .
[Cai 2018a] Cai, X.; Seitl, I.; Mu, W.; Zhang, T.; Stressler, T.; Fischer, L.; Jiang, B. Biotechnical production of trehalose through the trehalose synthase pathway current status and future prospects (2018), Appl. Microbiol. Biotechnol., 102, 2965-2976 .
[Li 2017a] Li, Y.; Wang, Z.; Feng, Y.; Yuan, Q. Improving trehalose synthase activity by adding the C-terminal domain of trehalose synthase from Thermus thermophilus (2017), Biores. Technol., 245, 1749-1756 .
[Xu 2018] Xu, C.; Xu, Q.; Huang, H.; Jiang, L. Enhancing the stability of trehalose synthase via SpyTag/SpyCatcher cyclization to improve its performance in industrial biocatalysts (2018), Biosci. Biotechnol. Biochem., 82, 1473-1479 .
[Wang 2014b] Wang, T.; Jia, S.; Dai, K.; Liu, H.; Wang, R. Cloning and expression of a trehalose synthase from Pseudomonas putida KT2440 for the scale-up production of trehalose from maltose (2014), Can. J. Microbiol., 60, 599-604 .
[Li 2017b] Li, Y.; Sun, X.; Feng, Y.; Yuan, Q. Cloning, expression and activity optimization of trehalose synthase from Thermus thermophilus HB27 (2017), Chem. Eng. Sci., 135, 323-329 .
[Cho 2017] Cho, C.B.; Park, D.Y.; Lee, S.B. Effect of C-terminal domain truncation of Thermus thermophilus trehalose synthase on its substrate specificity (2017), Enzyme Microb. Technol., 96, 121-126 .
[Li 2016] Li, N.; Wang, H.; Li, L.; Cheng, H.; Liu, D.; Cheng, H.; Deng, Z. Integrated approach to producing high-purity trehalose from maltose by the yeast Yarrowia lipolytica displaying trehalose synthase (TreS) on the cell surface (2016), J. Agric. Food Chem., 64, 6179-6187 .
[Wang 2017] Wang, J.; Ren, X.; Wang, R.; Su, J.; Wang, F. Structural characteristics and function of a new kind of thermostable trehalose synthase from Thermobaculum terrenum (2017), J. Agric. Food Chem., 65, 7726-7735 .
[Wang 2014c] Wang, T.; Dai, K.; Liu, H.; Jia, S.; Wang, R. Cloning and expression of a trehalose synthase from Pseudomonas putida KT2440 in Bacillus subtilis W800N for the production of trehalose (2014), J. Pure Appl. Microbiol., 8, 1687-1692 .
[Sun 2018] Sun, J.; Wang, S.; Li, W.; Li, R.; Chen, S.; Ri, H.; Kim, T.; Kang, M.; Sun, L.; Sun, X.; Yuan, Q. Improvement of trehalose production by immobilized trehalose synthase from Thermus thermophilus HB27 (2018), Molecules, 23, pii: E1087 .
[Dong 2016] Dong, Y.; Ma, L.; Duan, Y. The effect of high pressure on the intracellular trehalose synthase activity of Thermus aquaticus (2016), World J. Microbiol. Biotechnol., 32, 11 .
[Cai 2018b] Cai, X.; Seitl, I.; Mu, W.; Zhang, T.; Stressler, T.; Fischer, L.; Jiang, B. Combination of sequence-based and in silico screening to identify novel trehalose synthases (2018), Enzyme Microb. Technol., 115, 62-72 .
[Kermani 2019] Kermani, A.; Roy, R.; Gopalasingam, C.; Kocurek, K.; Patel, T.; Alderwick, L.; Besra, G.; Fütterer, K. Crystal structure of the TreS Pep2 complex, initiating a-glucan synthesis in the GlgE pathway of mycobacteria (2019), J. Biol. Chem., 294, 7348-7359 .
[Lin 2020] Lin, Y.F.; Su, P.C.; Chen, P.T. Production and characterization of a recombinant thermophilic trehalose synthase from Thermus antranikianii (2020), J. Biosci. Bioeng., 129, 418-422 .
[Al Faik 2019] Al Faik, M.; Das, R.; Bo, J.; Mu, W.; Hassanin, H. Cloning, purification and characterization of a novel recombinant trehalose synthase (TreS) from Acidiplasma sp. MBA-1 (2019), J. Microbiol. Biotechnol. Food Sci., 8, 1298-1302 .
[Li 2017c] Li, Y.; Gu, Z.; Zhang, L.; Ding, Z.; Shi, G. Inducible expression of trehalose synthase in Bacillus licheniformis (2017), Protein Expr. Purif., 130, 115-122 .